Regulon: Rex regulon
Organism: Clostridium difficile 630
Source: RegPrecise 3
Regulator type: Transcription factor
Regulation mode: repressor
Size: 23 genes in 9 operons
Method: comparative genomics reconstruction; positions are relative to the first gene's start codon
Biological process: Energy metabolism
Effector: NADH
Regulator family: Rex
Regulator locus tag: CD0171
Regulog: Rex - Clostridia-2

Regulated operons:
Operon grdE
  Sites: TTGATAAATTATTAACAT at -264 (score 5.5); TTGTTAAAAAAATAATTT at -187 (score 4.5)
  grdE (CD2354): Glycine reductase component B beta subunit (EC 1.21.4.2) / Glycine reductase component B alpha subunit (EC 1.21.4.2)
Operon CD2344-cat1-sucD-abfD-CD2340-abfT-4hbd
  Sites: TTGTTAATTAAATCATAA at -190 (score 4.6); ATGTTAATTTAATAACAA at -129 (score 5.4); TTGTTAATTTAATAACGA at -66 (score 5.2)
  CD2344: putative transport protein
  cat1 (CD2343): Succinyl-CoA:coenzyme A transferase (EC 2.8.3.-)
  sucD (CD2342): Succinate-semialdehyde dehydrogenase, CoA-dependent
  abfD (CD2341): 4-hydroxybutanoyl-CoA dehydratase (EC 4.2.1.-)
  CD2340: hypothetical protein
  abfT (CD2339): 4-hydroxybutyrate:acetyl-CoA CoA transferase (EC 2.3.1.-)
  4hbd (CD2338): NAD-dependent 4-hydroxybutyrate dehydrogenase (EC 1.1.1.61)
Operon rex
  Site: TTGATATAATATAATCAA at -96 (score 4.6)
  rex (CD0171): Redox-sensitive transcriptional regulator Rex
Operon adhE
  Sites: ATGTTAAAAAAATAACTT at -146 (score 5.1); ATGTTAATAAATTAACAT at -103 (score 5.6)
  adhE (CD2966): Alcohol dehydrogenase (EC 1.1.1.1), Fe-dependent; Acetaldehyde dehydrogenase (EC 1.2.1.10)
Operon bcd2-etfB2-etfA2-crt2-hbd-thlA1
  Site: TTGATTTTAAATTAACAA at -193 (score 5)
  bcd2 (CD1054): Butyryl-CoA dehydrogenase (EC 1.3.99.2)
  etfB2 (CD1055): Electron transfer flavoprotein, beta subunit
  etfA2 (CD1056): Electron transfer flavoprotein, alpha subunit
  crt2 (CD1057): 3-hydroxybutyryl-CoA dehydratase (EC 4.2.1.55)
  hbd (CD1058): 3-hydroxybutyryl-CoA dehydrogenase (EC 1.1.1.157)
  thlA1 (CD1059): Acetyl-CoA acetyltransferase (EC 2.3.1.9)
Operon fprA
  Site: TTGTTTAAAATATAACAA at -63 (score 5.4)
  fprA (CD1623): H(2)O-forming NADH oxidase (EC 1.6.3.-)
Operon PF09861-etfB-etfA-glcD
  Site: TTGTTATAAAATAAATTA at -113 (score 4)
  PF09861 (CD1170): Protein of unknown function DUF2088
  etfB (CD1171): Electron transfer flavoprotein beta-subunit
  etfA (CD1172): Electron transfer flavoprotein alpha-subunit
  glcD (CD1173): Glycolate oxidase (EC 1.1.99.14), FAD/FMN-containing
Operon CD2707
  Site: ATGTTAATAAATTAACAA at -34 (score 5.7)
  CD2707: Transport protein, MFS family
Operon noxE
  Site: ATGTTAAATAAATAACTA at -112 (score 5.2)
  noxE (CD2540): NADH oxidase (EC 1.6.99.3)
